Enzyme: phylloquinone omega-hydroxylase
EC 1.14.14.78
Class: Oxidoreductases > Acting on paired donors, with incorporation or reduction of molecular oxygen > With reduced flavin or flavoprotein as one donor, and incorporation of one atom of oxygen into the other donor
Systematic name: phylloquinone,[reduced NADPH---hemoprotein reductase]:oxygen oxidoreductase (omega-hydroxyphylloquinone-forming)
Also called: vitamin K1 omega-hydroxylase; CYP4F2; CYP4F11

Reaction:
- phylloquinone + [reduced NADPH---hemoprotein reductase] + O2 = omega-hydroxyphylloquinone + [oxidized NADPH---hemoprotein reductase] + H2O

Reactions in KEGG:
- Phylloquinone + [Reduced NADPH---hemoprotein reductase] + Oxygen <=> omega-Hydroxyphylloquinone + [Oxidized NADPH---hemoprotein reductase] + H2O (R10728)

Substrates:
- phylloquinone; [reduced NADPH---hemoprotein reductase]; O2

Products:
- omega-hydroxyphylloquinone; [oxidized NADPH---hemoprotein reductase]; H2O

Comment:
- A cytochrome P-450 (heme-thiolate) protein. Isolated from human tissue. The enzyme will also act on menaquinone-4. Prolonged action of CYP4F2, but not CYP4F11, on the omega hydroxyl group oxidizes it to the corresponding carboxylic acid. CYP4F2 also oxidizes leukotriene B4; see EC 1.14.14.94, leukotriene-B4 20-monooxygenase [1].

Orthologs:
- cytochrome P450 family 4 subfamily F11 (CYP4F11, K17729): human CYP4F11
- phylloquinone omega-hydroxylase / docosahexaenoic acid omega-hydroxylase / leukotriene-B4 20-monooxygenase (CYP4F2_3, K17726): human CYP4F3, CYP4F2

History:
- EC 1.14.14.78 created 2014 as EC 1.14.13.194, transferred 2018 to EC 1.14.14.78

References:
- Jin R et al. Role of human CYP4F2 in hepatic catabolism of the proinflammatory agent leukotriene B4. Arch Biochem Biophys 359:89-98 (1998) PMID:9799565
- Tang Z et al. Human cytochrome P450 4F11: heterologous expression in bacteria, purification, and characterization of catalytic function. Arch Biochem Biophys 494:86-93 (2010) PMID:19932081
- Edson KZ et al. Cytochrome P450-dependent catabolism of vitamin K: omega-hydroxylation catalyzed by human CYP4F2 and CYP4F11. Biochemistry 52:8276-85 (2013) PMID:24138531
